alanine, aspartate and glutamate metabolism|butanoate metabolism in Clostridium acetobutylicum ATCC 824
Subsystem of OptFlux repository model iCAC490, a genome-scale metabolic model of Clostridium acetobutylicum ATCC 824. It holds 1 reaction and 1 gene.

reaction | equation | compartment | EC | gene rule | PMID
R01648: 4-aminobutanoate:2-oxoglutarate aminotransferase | 2-Oxoglutarate + 4-Aminobutanoate ⇌ L-Glutamate + 1.7 H+ + Succinate semialdehyde | cytoplasm | 2.6.1.19 | Unassigned | -